Lipoprotein biosynthesis (signal peptide cleavage) in Streptococcus pyogenes serotype M2 (strain MGAS10270)

Class: Protein modification

Member: Lipoprotein signal peptidase, gene lspA (MGAS10270_Spy0693), UniProt Q1JHH8, EC 3.4.23.36
  Release of signal peptides from bacterial membrane prolipoproteins. Hydrolyzes -Xaa-Yaa-Zaa-|-(S,diacylglyceryl)Cys-, in which Xaa is hydrophobic (preferably Leu), and Yaa (Ala or Ser) and Zaa (Gly or Ala) have small, neutral side chains.
  Location: Cell membrane; Multi-pass membrane protein
  Function: This protein specifically catalyzes the removal of signal peptides from prolipoproteins.
  Evidence for the pathway: by sequence model
